# FLAVONOID_BIOSYNTHESIS

Organism: Arabidopsis thaliana
Source: PlantGSEA

flavonoid biosynthesis

Genes (33):
4CL3, AT5G05600, 4CL1, 4CL5, AT3G19010, AT3G19000, AT3G60290, AT1G49390, KUOX1, AT4G10490, TT4, AT2G36690, DMR6, AT4G10500, AT1G78550, AT4G25310, AT4G25300, AT4G16330, AT5G20550, AT2G38240, AT5G54000, AT5G66220, AT2G06960, AT1G17010, AT3G11180,
F3H, JRG21, AT5G20400, AT4G22870, TT5, 4CL2, SRG1, LBO1

Collection: other
